Tropane, piperidine and pyridine alkaloid biosynthesis in Acinetobacter baumannii ATCC 19606 = CIP 70.34 = JCM 6841
Subsystem of Curated model of A. baumannii ATCC 19606 (BioModels MODEL2406250008), a genome-scale metabolic model of Acinetobacter baumannii ATCC 19606 = CIP 70.34 = JCM 6841. It holds 1 reaction and 3 genes.

- L-Phenylalanine + 2-Oxoglutarate ⇌ Phenylpyruvate + L-Glutamate in the cytoplasm. L-Phenylalanine:2-oxoglutarate aminotransferase (EC 2.6.1.1, 2.6.1.5, 2.6.1.9, 2.6.1.57), encoded by PROKKA_00510 or PROKKA_02062 or PROKKA_01033.

Genes: PROKKA_00510, PROKKA_02062, PROKKA_01033